Reaction: H(+) (MNXM1) + ADP (MNXM40333) + N-acetyl-alpha-D-muramate 1-phosphate (MNXM63569) = ATP (MNXM3) + N-acetyl-D-muramate (MNXM732758)
Mass and charge balanced.
Compounds:
- H(+) (MNXM1; mnx:PROTON), H, charge 1, SMILES [H+]
- ADP (MNXM40333; chebi:456216), C10H12N5O10P2, charge -3, SMILES NC1=NC=NC2=C1N=CN2[C@@H]1O[C@H](COP(=O)([O-])OP(=O)([O-])[O-])[C@@H](O)[C@H]1O
- N-acetyl-alpha-D-muramate 1-phosphate (MNXM63569; chebi:137594), C11H17NO11P, charge -3, SMILES CC(=O)N[C@H]1[C@@H](OP(=O)([O-])[O-])O[C@H](CO)[C@@H](O)[C@@H]1O[C@H](C)C(=O)[O-]
- ATP (MNXM3; chebi:30616), C10H12N5O13P3, charge -4, SMILES NC1=NC=NC2=C1N=CN2[C@@H]1O[C@H](COP(=O)([O-])OP(=O)([O-])OP(=O)([O-])[O-])[C@@H](O)[C@H]1O
- N-acetyl-D-muramate (MNXM732758; chebi:28881), C11H18NO8, charge -1, SMILES CC(=O)N[C@H]1C(O)O[C@H](CO)[C@@H](O)[C@@H]1O[C@H](C)C(=O)[O-]

The same reaction in each source database:
- KEGG: N-Acetylmuramate + ATP <=> N-Acetylmuramic acid alpha-1-phosphate + ADP
- MetaCyc: N-acetyl-D-muramate + ATP => N-acetyl-alpha-D-muramate 1-phosphate + ADP + H+
- Rhea: N-acetyl-D-muramate + ATP = N-acetyl-alpha-D-muramate 1-phosphate + ADP + H(+)
- ModelSEED: ATP + N-Acetylmuramate = ADP + H+ + N-acetylmuramic acid-1-phosphate

Names: ATP:N-acetyl-D-muramate 1-phosphotransferase; N-acetylmuramate 1-kinase
EC numbers: 2.7.1.221 (N-acetylmuramate 1-kinase)
Source identifiers: KEGG R11024, MetaCyc RXN-18660, Rhea 53720, ModelSEED rxn44831
MetaNetX MNXR114328
